MNXR202171: reaction in the MetaNetX namespace

Reaction: UDP (MNXM1102128) [side 1] + UDP-alpha-D-glucuronate (MNXM1104890) [side 2] = UDP (MNXM1102128) [side 2] + UDP-alpha-D-glucuronate (MNXM1104890) [side 1]
Mass and charge balanced. Transport between compartments.
Compounds:
- UDP (MNXM1102128; chebi:58223), C9H11N2O12P2, charge -3, SMILES O=C1C=CN([C@@H]2O[C@H](COP(=O)([O-])OP(=O)([O-])[O-])[C@@H](O)[C@H]2O)C(=O)N1
- UDP-alpha-D-glucuronate (MNXM1104890; chebi:58052), C15H19N2O18P2, charge -3, SMILES O=C1C=CN([C@@H]2O[C@H](COP(=O)([O-])OP(=O)([O-])O[C@H]3O[C@H](C(=O)[O-])[C@@H](O)[C@H](O)[C@H]3O)[C@@H](O)[C@H]2O)C(=O)N1

The same reaction in each source database:
- Rhea 74839: UDP-alpha-D-glucuronate(out) + UDP(in) = UDP-alpha-D-glucuronate(in) + UDP(out)
